# adenosylmethionine---8-amino-7-oxononanoate transaminase
EC 2.6.1.62
Class: Transferases > Transferring nitrogenous groups > Transaminases
Systematic name: S-adenosyl-L-methionine:8-amino-7-oxononanoate aminotransferase
Also called: 7,8-diaminonanoate transaminase; 7,8-diaminononanoate transaminase; DAPA transaminase (ambiguous); 7,8-diaminopelargonic acid aminotransferase; DAPA aminotransferase (ambiguous); 7-keto-8-aminopelargonic acid; diaminopelargonate synthase; 7-keto-8-aminopelargonic acid aminotransferase

Reaction
* S-adenosyl-L-methionine + 8-amino-7-oxononanoate = S-adenosyl-4-(methylsulfanyl)-2-oxobutanoate + 7,8-diaminononanoate

Reactions in KEGG
* S-Adenosyl-L-methionine + 8-Amino-7-oxononanoate <=> S-Adenosyl-4-methylthio-2-oxobutanoate + 7,8-Diaminononanoate (R03231)

Substrates
* S-adenosyl-L-methionine; 8-amino-7-oxononanoate

Products
* S-adenosyl-4-(methylsulfanyl)-2-oxobutanoate; 7,8-diaminononanoate

Pathways
* Biotin metabolism (map00780)
* Metabolic pathways (map01100)

Comment
* A pyridoxal 5'-phosphate enzyme. S-adenosylhomocysteine can also act as donor.

Orthologs
* adenosylmethionine---8-amino-7-oxononanoate aminotransferase (bioA, K00833): budding yeast BIO3; E. coli bioA

History
* EC 2.6.1.62 created 1983

References
* Izumi Y et al. Purification of 7-keto-8-aminopelargonic acid-7,8-diaminopelargonic acid aminotransferase, an enzyme involved in biotin synthesis, from Brevibacterium divaricatum. Agric Biol Chem 37:2683-2684 (1973)
* Izumi Y et al. 7,8-Diaminopelargonic acid aminotransferase, an enzyme involved in biotin synthesis by microorganisms. Agric Biol Chem 39:175-181 (1975)
* Stoner GL and Eisenberg MA. Purification and properties of 7, 8-diaminopelargonic acid aminotransferase. J Biol Chem 250:4029-36 (1975) PMID:1092681
